A glycan

[Properties]
  Mass: 1551.4
  Composition: (Gal)1 (GlcNAc)2 (Man)3 (Neu5Ac)1 (QuiNAc)1

This glycan is (Gal)1 (GlcNAc)2 (Man)3 (Neu5Ac)1 (QuiNAc)1.
KEGG glycan G04724

[Cross-references]
  CCSD
  GlyTouCan: G91236QX
  JCGGDB: JCGG-STR011156
